LIN28B (lin-28 RNA binding posttranscriptional regulator B)
Homo sapiens, CollecTRI2

Regulator class: DNA-binding transcription factor
Content: signed links from curated resources and from text mining of abstracts (ExTRI2); counts in brackets are statements of an increase or a decrease

Activated targets (46):
- APELA (apelin receptor early endogenous ligand): ExTRI2; PMID 30307771
- ARID3A (AT-rich interaction domain 3A): ExTRI2 (2 up, 1 down); PMID 31221665, 31415216
- BRCA1 (BRCA1 DNA repair associated): ExTRI2; PMID 30137214
- CCND1 (cyclin D1): ExTRI2 (2 up, 0 down); PMID 37634410, 26609473
- CD274 (CD274 molecule): ExTRI2; PMID 36609146
- CD5 (CD5 molecule): ExTRI2; PMID 25931205
- CLDN1 (claudin 1): ExTRI2; PMID 37318881
- DLL3 (delta like canonical Notch ligand 3): ExTRI2; PMID 31079917
- ELK3 (ETS transcription factor ELK3): ExTRI2 (2 up, 0 down); PMID 37822152
- ERCC1 (ERCC excision repair 1, endonuclease non-catalytic subunit): ExTRI2; PMID 29330293
- ERVW-1 (endogenous retrovirus group W member 1, envelope): ExTRI2; PMID 30307771
- GSK3B (glycogen synthase kinase 3 beta): ExTRI2; PMID 32601179
- HBG1 (hemoglobin subunit gamma 1): ExTRI2; PMID 23798711
- HMGA2 (high mobility group AT-hook 2): ExTRI2 (5 up, 2 down); PMID 20525879, 24386298, 23907190, 30137214, 23482325, 33452460, 27180906, 25858147 and 1 more
- IDO1 (indoleamine 2,3-dioxygenase 1): ExTRI2 (2 up, 0 down); PMID 36609146
- IGF2BP1 (insulin like growth factor 2 mRNA binding protein 1): ExTRI2; PMID 30958882, 28693523, 27180906
- IGF2BP3 (insulin like growth factor 2 mRNA binding protein 3): ExTRI2; PMID 31221665, 27180906
- IKBKE (inhibitor of nuclear factor kappa B kinase subunit epsilon): ExTRI2 (4 up, 0 down); PMID 30933434
- IL6 (interleukin 6): ExTRI2; PMID 24386298
- L1CAM (L1 cell adhesion molecule): ExTRI2; PMID 32601179
- LGR5 (leucine rich repeat containing G protein-coupled receptor 5): ExTRI2 (2 up, 0 down); PMID 21625210, 21512136
- LIN28A (lin-28 RNA binding posttranscriptional regulator A): ExTRI2 (2 up, 0 down); PMID 22263265
- LINC00520 (long independently transcribed non-coding RNA 520): ExTRI2; PMID 35945579
- MIR498 (microRNA 498): ExTRI2; PMID 29724816
- MIR563 (microRNA 563): ExTRI2; PMID 31766078
- MYC (MYC proto-oncogene, bHLH transcription factor): ExTRI2 (8 up, 0 down); PMID 20525879, 36284068, 37634410, 30742065, 36059274, 27773931, 26628994, 25201220
- NANOG (Nanog homeobox): ExTRI2; PMID 27095948
- NEAT1 (nuclear paraspeckle assembly transcript 1): ExTRI2 (2 up, 0 down); PMID 30154460
- NRP1 (neuropilin 1): ExTRI2 (3 up, 0 down); PMID 29787985, 34452886
- PAX5 (paired box 5): ExTRI2; PMID 31221665
- PBK (PDZ binding kinase): ExTRI2; PMID 8168183
- POU5F1 (POU class 5 homeobox 1): ExTRI2 (3 up, 0 down); PMID 25858147, 36609146, 27095948
- PROM1 (prominin 1): ExTRI2 (2 up, 0 down); PMID 21625210, 21512136
- RANBP2 (RAN binding protein 2): ExTRI2; PMID 26481147
- ROCK1 (Rho associated coiled-coil containing protein kinase 1): ExTRI2; PMID 36660796
- SMAD2 (SMAD family member 2): ExTRI2 (2 up, 0 down); PMID 27793996
- SNAI1 (snail family transcriptional repressor 1): ExTRI2; PMID 24386298
- SOX2 (SRY-box transcription factor 2): ExTRI2 (3 up, 0 down); PMID 36609146, 25858147, 32634132, 35711895
- TET3 (tet methylcytosine dioxygenase 3): ExTRI2; PMID 33107691
- TGFB1 (transforming growth factor beta 1): ExTRI2; PMID 35971448
- TGFBI (transforming growth factor beta induced): ExTRI2; PMID 34548635
- TGFBR1 (transforming growth factor beta receptor 1): ExTRI2 (2 up, 0 down); PMID 27793996
- TRIM71 (tripartite motif containing 71): ExTRI2; PMID 23097274
- TWIST1 (twist family bHLH transcription factor 1): ExTRI2; PMID 24386298
- VEGFA (vascular endothelial growth factor A): ExTRI2 (2 up, 0 down); PMID 31609010, 24386298
- ZBTB2 (zinc finger and BTB domain containing 2): ExTRI2 (2 up, 0 down); PMID 31970774

Repressed targets (26):
- TNF (tumor necrosis factor): ExTRI2; PMID 30307771
- MIR96 (microRNA 96): ExTRI2; PMID 23798711
- MIR98 (microRNA 98): ExTRI2 (0 up, 3 down); PMID 20525879, 25277211, 26244871
- UBAP2L (ubiquitin associated protein 2 like): ExTRI2 (1 up, 1 down); PMID 34043991
- MIR34A (microRNA 34a): ExTRI2; PMID 30742065
- PTEN (phosphatase and tensin homolog): ExTRI2; PMID 37188981
- ITGB4 (integrin subunit beta 4): ExTRI2; PMID 30307771
- SH3RF3 (SH3 domain containing ring finger 3): ExTRI2 (1 up, 1 down); PMID 36495291
- KRAS (KRas proto-oncogene, GTPase): ExTRI2 (1 up, 1 down); PMID 19745602, 7715349
- BCL2 (BCL2 apoptosis regulator): ExTRI2 (4 up, 1 down); PMID 29669301, 35118391
- KDM4C (lysine demethylase 4C): ExTRI2 (1 up, 1 down); PMID 31415216
- MIRLET7C (microRNA let-7c): ExTRI2; PMID 31215730
- MIR520B (microRNA 520b): ExTRI2 (0 up, 2 down); PMID 23494474
- AR (androgen receptor): ExTRI2 (1 up, 1 down); PMID 31215730
- MYCN (MYCN proto-oncogene, bHLH transcription factor): ExTRI2; PMID 27383785, 26123663
- LAMTOR5 (late endosomal/lysosomal adaptor, MAPK and MTOR activator 5): ExTRI2 (1 up, 1 down); PMID 23494474
- MIR182 (microRNA 182): ExTRI2; PMID 30137214
- MIR27B (microRNA 27b): ExTRI2; PMID 26244871
- MIRLET7G (microRNA let-7g): ExTRI2 (1 up, 1 down); PMID 26489607, 29301498, 23063642, 19745602
- ARID3B (AT-rich interaction domain 3B): ExTRI2 (1 up, 1 down); PMID 31415216, 25858147
- CA1 (carbonic anhydrase 1): ExTRI2; PMID 23798711
- MIR100 (microRNA 100): ExTRI2 (1 up, 1 down); PMID 31413295, 29748571
- STAU1 (staufen double-stranded RNA binding protein 1): ExTRI2; PMID 29099484
- MIRLET7A1 (microRNA let-7a-1): ExTRI2; PMID 29301498, 28693523
- BCL2L11 (BCL2 like 11): ExTRI2; PMID 30174831
- MIR125A (microRNA 125a): ExTRI2 (0 up, 3 down); PMID 29689270, 26990797

Targets with no sign in the literature, given a positive sign by the database's default rules (18):
- AKT2 (AKT serine/threonine kinase 2): ExTRI2; PMID 30174831
- AURKA (aurora kinase A): ExTRI2; PMID 26481147
- CBX2 (chromobox 2): ExTRI2; PMID 35385744
- CCND2 (cyclin D2): ExTRI2; PMID 23482325
- COPS8 (COP9 signalosome subunit 8): ExTRI2; PMID 21530537
- FOXO3 (forkhead box O3): ExTRI2; PMID 30174831
- H19 (H19 imprinted maternally expressed transcript): ExTRI2; PMID 26969084
- HBB (hemoglobin subunit beta): ExTRI2; PMID 35192776
- IGF1R (insulin like growth factor 1 receptor): ExTRI2; PMID 23482325
- IGF2BP2 (insulin like growth factor 2 mRNA binding protein 2): ExTRI2; PMID 23482325
- IRS1 (insulin receptor substrate 1): ExTRI2; PMID 31713927
- MSMB (microseminoprotein beta): ExTRI2; PMID 25188517
- NOTCH3 (notch receptor 3): ExTRI2; PMID 37318881
- PRSS8 (serine protease 8): ExTRI2; PMID 25188517
- RAN (RAN, member RAS oncogene family): ExTRI2; PMID 26481147
- SEMA3A (semaphorin 3A): ExTRI2; PMID 36660796
- TP53 (tumor protein p53): ExTRI2; PMID 35780125
- WNT5A (Wnt family member 5A): ExTRI2; PMID 35282771
